# N6,N6,N6-Trimethyl-L-lysine
KEGG compound C03793

Properties:
* Formula: C9H20N2O2
* Exact mass: 188.1525
* Mol weight: 188.27

Reactions:
* N6,N6,N6-Trimethyl-L-lysine + 2-Oxoglutarate + Oxygen <=> (3S)-3-Hydroxy-N6,N6,N6-trimethyl-L-lysine + Succinate + CO2 (R03451, EC 1.14.11.8)
* N6,N6,N6-Trimethyl-L-lysine + 2 Protein <=> Protein N6,N6,N6-trimethyl-L-lysine + 2 H2O (R04313, EC 3.4.-.-)

Pathways:
* Lysine degradation (map00310)
* Metabolic pathways (map01100)

Cross-references:
* PubChem: 6542
* ChEBI: 165870 17311
* PDB-CCD: M3L[PDBj]
* NIKKAJI: J839.325G
